Glycogen biosynthesis in Aliivibrio fischeri (strain MJ11) (Vibrio fischeri)

Class: Glycan biosynthesis

Member: Glycogen synthase, gene glgA (VFMJ11_A0932), UniProt B5EUW2, EC 2.4.1.21
  [(1->4)-alpha-D-glucosyl](n) + ADP-alpha-D-glucose = [(1->4)-alpha-D-glucosyl](n+1) + ADP + H(+) [RHEA:18189]
  Function: Synthesizes alpha-1,4-glucan chains using ADP-glucose.
  Evidence for the pathway: by sequence model
Member: Glucose-1-phosphate adenylyltransferase, gene glgC (VFMJ11_A0933), UniProt B5EUW3, EC 2.7.7.27
  alpha-D-glucose 1-phosphate + ATP + H(+) = ADP-alpha-D-glucose + diphosphate [RHEA:12120]
  Evidence for the pathway: by sequence model
